nitrite reductase (copper type) (EC 1.7.2.1): catalytic mechanism

This family of enzymes is found in both denitrifying bacteria and fungi which reside in soil and aquatic ecosystems. Denitrification, the reduction of dissolved nitrate and nitrite to gaseous NO, N20 and N2 is an important process in the recycling of nitrogen in the biosphere, and is a key step in the nitrogen cycle resulting in the loss of terrestrial nitrogen to the atmosphere. It is chiefly carried out by denitrifying bacteria, which contain nitrate and nitrite reductases. The copper-containing family of enzymes is found in both denitrifying bacteria and fungi which reside in soil and aquatic ecosystems and uses copper ions as cofactors rather than the more common haem cd1 The enzymes in question catalyse the reduction of nitrite (NO2-) to NO + H2O. They contain two copper centres, a Type I centre which receives electrons from pseudoazurin (a copper containing protein), and a type II centre which is the site of nitrite reduction.
Reference protein: Copper-containing nitrite reductase, nirK (P25006) of Achromobacter cycloclastes
Reaction: nitrous acid (CHEBI:25567) + copper(2+) (CHEBI:29036) + hydron (CHEBI:15378) => water (CHEBI:15377) + nitric oxide (CHEBI:16480) + copper(1+) (CHEBI:49552)

Mechanism proposal 1 (rating 3 of 3): The resting oxidised state of the enzyme contains a water molecule coordinated to a Cu2+ ion at the type II copper centre. Nitrite then binds to the type II copper ion and and displaces the water molecule. This makes electron transfer from pseudoazurin to the type II copper centre via the type I copper centre energetically favourable. Nitrite reduction occurs at the type II centre. The type II copper transfers the electron it received to the nitrite, which together with protonation of the nitrite leads to reduction of nitrite to NO + H2O. Two protons are needed for the reduction of NO2- to NO + H2O, which are likely to come from bulk solvent as the Asp98A catalytic residue is at the end of a proton tunnel connected to the bulk solvent.
Step 1. Asp98 is protonated from bulk solvent.
Step 2. The nitrite substrate accepts a proton from Asp98.
Step 3. A single electron is transferred from Pseudoazurin, via the type I copper ion, Cys136, and His135 to the type II copper ion.
Step 4. His255 rotates upon reduction of the type II copper ion.
Step 5. The conserved water deprotonates the rotated His255.
Step 6. The nitrous acid substrate collapses to copper bound N=O and water by deprotonating the activated water molecule.
Step 7. The type II copper ion donates an electron to the NO+ intermediate, forming the final product (NO radical).
Step 8. Water displaces the NO product and His255 rotates back to its starting position with reprotonation.
Chemical components: overall reactant used, intermediate formation, proton transfer, electron transfer
References: Redox-coupled proton transfer mechanism in nitrite reductase revealed by femtosecond crystallography (PMID:26929369); Pseudoazurin-Nitrite Reductase Interactions (PMID:16138306); Sensing Nitrite through a Pseudoazurin-Nitrite Reductase Electron Transfer Relay (PMID:15900523); Enzymatic Mechanism of Copper-Containing Nitrite Reductase (PMID:25594136); Structure of Nitrite Bound to Copper-containing Nitrite Reductase from Alcaligenes faecalis: MECHANISTIC IMPLICATIONS (PMID:9353305); The Structure of Copper-nitrite Reductase from Achromobacter cycloclastes at Five pH Values, with NO(2)[IMAGE] Bound and with Type II Copper Depleted (PMID:7499203); X-ray Structure and Site-Directed Mutagenesis of a Nitrite Reductase from Alcaligenes Faecalis S-6: Roles of Two Copper Atoms in Nitrite Reduction (PMID:8172899); Structure-based Engineering of Alcaligenes xylosoxidans Copper-containing Nitrite Reductase Enhances Intermolecular Electron Transfer Reaction with Pseudoazurin (PMID:15475344); Copper-containing nitrite reductase from Pseudomonas chlororaphis DSM 50135. Evidence for modulation of the rate of intramolecular electron transfer through nitrite binding to the type 2 copper center (PMID:15182351); Catalytic Roles for Two Water Bridged Residues (Asp-98 and His-255) in the Active Site of Copper-containing Nitrite Reductase (PMID:10811642); Metal Coordination and Mechanism of Multicopper Nitrite Reductase (PMID:11041837)

Mechanism proposal 2 (rating 2 of 3): The resting oxidised state of the enzyme contains a water molecule coordinated to a Cu2+ ion at the type II copper centre. Nitrite then binds to the type II copper ion and and displaces the water molecule. The type II copper now receives an electron from the type I copper and transfers it to the nitrite, which together with protonation of the nitrite leads to reduction of nitrite to NO + H2O. Two protons are needed for the reduction of NO2- to NO + H2O, but the details of proton transfer have still not been firmly established. Proposed sources for the protons include His 255 (although it has also been proposed that this residue is not positioned appropriately for this role); the water molecule that bridges His 255 and Asp 98; the water molecule initially bound to copper (which is suggested to be deprotonated by Asp 98 prior to its displacement by NO2-, with Asp 98 later supplying the proton to the nitrite); and the nitrite entering as HNO2 with one proton already present.
Step 1. Pseudoazurin donates an electron, through the type I copper ion, Cys136 and His135 to the type II copper ion.
Step 2. Cu502 donates the electron to the bound nitrous acid, which collapses to form water, deprotonating His255B, and a Cu-bound NO radical.
Step 3. Water displaces the NO radical, and is deprotonated by His255B, to regenerate the enzyme's resting state.
Chemical components: elimination (not covered by the Ingold mechanisms), overall product formed, native state of enzyme regenerated, coordination, decoordination from a metal ion, electron transfer, dehydration, radical formation, redox reaction, electron relay, coordination to a metal ion, heterolysis, overall reactant used, intermediate formation, proton transfer
References: Atomic resolution structures of resting-state, substrate- and product-complexed Cu-nitrite reductase provide insight into catalytic mechanism (PMID:16093314); Side-On Copper-Nitrosyl Coordination by Nitrite Reductase (PMID:15131305); Crystal Structure Determinations of Oxidized and Reduced Pseudoazurins from Achromobacter cycloclastes: CONCERTED MOVEMENT OF COPPER SITE IN REDOX FORMS WITH THE REARRANGEMENT OF HYDROGEN BOND AT A REMOTE HISTIDINE (PMID:10364229); Metal Coordination and Mechanism of Multicopper Nitrite Reductase (PMID:11041837); The Structure of Copper-nitrite Reductase from Achromobacter cycloclastes at Five pH Values, with NO(2)[IMAGE] Bound and with Type II Copper Depleted (PMID:7499203); Catalytic Roles for Two Water Bridged Residues (Asp-98 and His-255) in the Active Site of Copper-containing Nitrite Reductase (PMID:10811642); X-ray Structure and Site-Directed Mutagenesis of a Nitrite Reductase from Alcaligenes Faecalis S-6: Roles of Two Copper Atoms in Nitrite Reduction (PMID:8172899)

Catalytic residues:
- Asp136 (Asp98 in PDB 1nia chain A, CATH 2.60.40.420): activator, hydrogen bond acceptor, proton acceptor, proton donor
- His173 (His135 in PDB 1nia chain A, CATH 2.60.40.420): metal ligand, single electron acceptor, single electron donor, single electron relay
- Cys174 (Cys136 in PDB 1nia chain A, CATH 2.60.40.420): metal ligand, single electron acceptor, single electron donor, single electron relay
- His344 (His306 in PDB 1nia chain B, CATH 2.60.40.420): metal ligand
- His293 (His255 in PDB 1nia chain B, CATH 2.60.40.420): hydrogen bond acceptor, hydrogen bond donor, proton acceptor, proton donor
- Glu317 (Glu279 in PDB 1nia chain B, CATH 2.60.40.420), main-C: electrostatic stabiliser, modifies pKa
- Thr318 (Thr280 in PDB 1nia chain B, CATH 2.60.40.420): electrostatic stabiliser, modifies pKa
- His183 (His145 in PDB 1nia chain A, CATH 2.60.40.420): metal ligand
- Met188 (Met150 in PDB 1nia chain A, CATH 2.60.40.420): metal ligand
- His133 (His95 in PDB 1nia chain A, CATH 2.60.40.420): metal ligand
- His138 (His100 in PDB 1nia chain A, CATH 2.60.40.420): metal ligand
